mmu-miR-714
Mus musculus, miRTarBase

Content: experimentally tested microRNA to target interactions; genes are those of the organism named

Weak evidence from HITS-CLIP, PMID 21258322 (2):
Ddr2 Gprc5b

Weak evidence from HITS-CLIP, PMID 23142080 (2):
Slc5a3, Wdr26
